A mathematical model


Rules and equations
- d(c)/dt = 1 * (1 + f) / (1 + o / ki1) - kcd * c
- d(a)/dt = c / (1 + o * r / ki2) - kad * a
- d(r)/dt = (o * r)^2 / (1 * (k + (o * r)^2)) + kcr - krd * r
- d(o)/dt = 1 * (a - o)
- f = {1 if time > 0 and time < 1 or time > 4 and time < 5 or time > 8 and time < 9 or time > 12 and time < 13 or time > 16 and time < 17; otherwise 0}

Parameters
c = 0.6; a = 0.055; r = 0.01; o = 0.055; ki1 = 0.1; ki2 = 0.1; kcd = 1; kad = 10; k = 0.001; kcr = 0.05; krd = 0.9

This is Gupta2007_HypothalamicPituitaryAdrenal_ModelB (BioModels MODEL1006230036).

Publication: PMID 17300722

This a model from the article:
Inclusion of the glucocorticoid receptor in a hypothalamic pituitary adrenal axis model reveals bistability.
Gupta S, Aslakson E, Gurbaxani BM, Vernon SD. Theor Biol Med Model 2007 Feb 14;4:8 17300722 ,
Abstract:
BACKGROUND: The body's primary stress management system is the hypothalamic pituitary adrenal (HPA) axis. The HPA axis responds to physical and mental challenge to maintain homeostasis in part by controlling the body's cortisol level. Dysregulation of the HPA axis is implicated in numerous stress-related diseases. RESULTS: We developed a structured model of the HPA axis that includes the glucocorticoid receptor (GR). This model incorporates nonlinear kinetics of pituitary GR synthesis. The nonlinear effect arises from the fact that GR homodimerizes after cortisol activation and induces its own synthesis in the pituitary. This homodimerization makes possible two stable steady states (low and high) and one unstable state of cortisol production resulting in bistability of the HPA axis. In this model, low GR concentration represents the normal steady state, and high GR concentration represents a dysregulated steady state. A short stress in the normal steady state produces a small perturbation in the GR concentration that quickly returns to normal levels. Long, repeated stress produces persistent and high GR concentration that does not return to baseline forcing the HPA axis to an alternate steady state. One consequence of increased steady state GR is reduced steady state cortisol, which has been observed in some stress related disorders such as Chronic Fatigue Syndrome (CFS). CONCLUSION: Inclusion of pituitary GR expression resulted in a biologically plausible model of HPA axis bistability and hypocortisolism. High GR concentration enhanced cortisol negative feedback on the hypothalamus and forced the HPA axis into an alternative, low cortisol state. This model can be used to explore mechanisms underlying disorders of the HPA axis.
This model was taken from the CellML repository and automatically converted to SBML.
The original model was: Gupta S, Aslakson E, Gurbaxani BM, Vernon SD. (2007) - version=1.0
The original CellML model was created by:
Catherine Lloyd
The University of Auckland